A KEGG BRITE hierarchy (part 29 of 34)

## 3. Hydrolase reactions
      R01732 Riboflavin + H2O  Ribitol + Lumichrome
    3.5.99.2
      R02133 Thiamine + H2O  4-Amino-5-hydroxymethyl-2-methylpyrimidine + 5-(2-Hydroxyethyl)-4-methylthiazole + H+
      R09993 4-Amino-5-aminomethyl-2-methylpyrimidine + H2O  4-Amino-5-hydroxymethyl-2-methylpyrimidine + Ammonia
    3.5.99.5
      R03887 2-Aminomuconate + H2O  gamma-Oxalocrotonate + Ammonia
    3.5.99.6
      R00765 D-Glucosamine 6-phosphate + H2O  D-Fructose 6-phosphate + Ammonia
    3.5.99.7
      R00997 1-Aminocyclopropane-1-carboxylate + H2O  2-Oxobutanoate + Ammonia
    3.5.99.8
      R09661 5-Nitroanthranilate + H2O  5-Nitrosalicylate + Ammonia
    3.5.99.9
      R10133 Azomycin + H2O  Imidazol-2-one + Nitrite
    3.5.99.10
      R11098 2-Iminobutanoate + H2O  2-Oxobutanoate + Ammonia
      R11099 2-Iminopropanoate + H2O  Pyruvate + Ammonia
    3.5.99.11
      R11532 2-Aminomuconate + H2O  2-Hydroxymuconate + Ammonia
    3.5.99.12
      R13309 (R)-Salsolinol + H2O  Dopamine + Acetaldehyde
    3.5.99.13
      R03738 3-alpha(S)-Strictosidine + H2O  Tryptamine + Secologanin
    3.5.99.14
      R04305 4-Hydroxyphenylacetaldehyde + Dopamine  (S)-Norcoclaurine + H2O
      R04084 3,4-Dihydroxyphenylacetaldehyde + Dopamine  (S)-Norlaudanosoline + H2O
    3.5.99.15
      R05750 Dopamine + Secologanin  Deacetylisoipecoside + H2O
    3.5.99.16
      R05749 Dopamine + Secologanin  Deacetylipecoside + H2O
    3.5.99.-
      R08365 D-Galactosamine 6-phosphate + H2O  D-Tagatose 6-phosphate + Ammonia
      R09993 4-Amino-5-aminomethyl-2-methylpyrimidine + H2O  4-Amino-5-hydroxymethyl-2-methylpyrimidine + Ammonia
  3.5.- Acting on carbon-nitrogen bonds, other than peptide bonds
    3.5.-.-
      R08125 Fructoselysine 6-phosphate + H2O  L-Lysine + D-Glucose 6-phosphate
3.6 Acting on acid anhydrides
  3.6.1 In phosphorus-containing anhydrides
    3.6.1.1
      R00004 Diphosphate + H2O  2 Orthophosphate
    3.6.1.2
      R02504 Trimetaphosphoric acid + H2O  Triphosphate
    3.6.1.5
      R02319 Nucleoside triphosphate + H2O  NDP + Orthophosphate
      R10442 NDP + H2O  Nucleoside 5'-phosphate + Orthophosphate
      R10443 Nucleoside triphosphate + 2 H2O  Nucleoside 5'-phosphate + 2 Orthophosphate
      R00085 ATP + 2 H2O  AMP + 2 Orthophosphate
      R00086 ATP + H2O  ADP + Orthophosphate
      R00122 ADP + H2O  AMP + Orthophosphate
      R00155 UDP + H2O  UMP + Orthophosphate
      R00159 UTP + H2O  UDP + Orthophosphate
      R00328 GDP + H2O  GMP + Orthophosphate
      R00335 GTP + H2O  GDP + Orthophosphate
      R00514 CDP + H2O  CMP + Orthophosphate
      R00569 CTP + H2O  CDP + Orthophosphate
      R00719 ITP + H2O  IDP + Orthophosphate
      R00961 IDP + H2O  IMP + Orthophosphate
      R02092 dTDP + H2O  dTMP + Orthophosphate
      R02095 dTTP + H2O  dTDP + Orthophosphate
    3.6.1.6
      R00329 NDP + H2O  Nucleotide + Orthophosphate
      R00155 UDP + H2O  UMP + Orthophosphate
      R00328 GDP + H2O  GMP + Orthophosphate
      R00961 IDP + H2O  IMP + Orthophosphate
    3.6.1.7
      R00539 Acyl phosphate + H2O  Carboxylate + Orthophosphate
      R00317 Acetyl phosphate + H2O  Acetate + Orthophosphate
      R01421 Benzoyl phosphate + H2O  Benzoate + Orthophosphate
      R01515 3-Phospho-D-glyceroyl phosphate + H2O  3-Phospho-D-glycerate + Orthophosphate
    3.6.1.8
      R00087 ATP + H2O  AMP + Diphosphate
      R00086 ATP + H2O  ADP + Orthophosphate
    3.6.1.9
      R01532 Nucleoside triphosphate + H2O  Nucleotide + Diphosphate
      R00087 ATP + H2O  AMP + Diphosphate
      R00103 NAD+ + H2O  AMP + Nicotinamide D-ribonucleotide
      R00160 FAD + H2O  AMP + FMN
      R00287 UDP-glucose + H2O  UMP + D-Glucose 1-phosphate
      R00426 GTP + H2O  GMP + Diphosphate
      R00515 CTP + H2O  CMP + Diphosphate
      R00662 UTP + H2O  UMP + Diphosphate
      R03004 Deamino-NAD+ + H2O  AMP + Nicotinate D-ribonucleotide
      R03036 Dephospho-CoA + H2O  Pantetheine 4'-phosphate + AMP
      R11323 dTTP + H2O  dTMP + Diphosphate
    3.6.1.10
      R00001 Polyphosphate + n H2O  (n+1) Oligophosphate
    3.6.1.11
      R03042 Polyphosphate(n) + H2O  Polyphosphate(n-1) + Orthophosphate
      R03409 Guanosine 3'-diphosphate 5'-triphosphate + H2O  Guanosine 3',5'-bis(diphosphate) + Orthophosphate
    3.6.1.12
      R01668 dCTP + H2O  dCMP + Diphosphate
      R01667 dCDP + H2O  dCMP + Orthophosphate
    3.6.1.13
      R01054 ADP-ribose + H2O  AMP + D-Ribose 5-phosphate
    3.6.1.14
      R00128 Adenosine tetraphosphate + H2O  ATP + Orthophosphate
      R00723 Inosine 5'-tetraphosphate + H2O  ITP + Orthophosphate
    3.6.1.15
      R02319 Nucleoside triphosphate + H2O  NDP + Orthophosphate
      R00086 ATP + H2O  ADP + Orthophosphate
      R00615 Thiamin diphosphate + H2O  Thiamin monophosphate + Orthophosphate
    3.6.1.16
      R00855 CDP-glycerol + H2O  CMP + sn-Glycerol 3-phosphate
    3.6.1.17
      R01232 P1,P4-Bis(5'-guanosyl) tetraphosphate + H2O  GTP + GMP
      R00184 P1,P4-Bis(5'-adenosyl)tetraphosphate + H2O  ATP + AMP
      R00969 P1,P4-Bis(5'-uridyl) tetraphosphate + H2O  UTP + UMP
      R02805 P1,P4-Bis(5'-xanthosyl) tetraphosphate + H2O  XTP + Xanthosine 5'-phosphate
    3.6.1.18
      R00160 FAD + H2O  AMP + FMN
    3.6.1.20
      R00542 5'-Acylphosphoadenosine + H2O  AMP + Carboxylate
      R00322 Acetyl adenylate + H2O  AMP + Acetate
      R01423 5'-Benzoylphosphoadenosine + H2O  AMP + Benzoate
      R01690 5'-Butyrylphosphoinosine + H2O  IMP + Butanoic acid
    3.6.1.21
      R03570 ADP-sugar + H2O  AMP + alpha-D-Aldose 1-phosphate
      R00881 GDP-mannose + H2O  GMP + D-Mannose 1-phosphate
      R00951 ADP-glucose + H2O  AMP + D-Glucose 1-phosphate
      R01054 ADP-ribose + H2O  AMP + D-Ribose 5-phosphate
      R01885 ADP-ribose + H2O  alpha-D-Ribose 1-phosphate + AMP
      R02677 ADP-mannose + H2O  AMP + D-Mannose 1-phosphate
    3.6.1.22
      R00103 NAD+ + H2O  AMP + Nicotinamide D-ribonucleotide
      R11104 NADH + H2O  AMP + NMNH
      R03004 Deamino-NAD+ + H2O  AMP + Nicotinate D-ribonucleotide
    3.6.1.23
      R02100 dUTP + H2O  dUMP + Diphosphate
      R11896 5-Fluorodeoxyuridine triphosphate + H2O  5-Fluorodeoxyuridine monophosphate + Diphosphate
    3.6.1.25
      R00138 Triphosphate + H2O  Diphosphate + Orthophosphate
    3.6.1.26
      R01797 CDP-diacylglycerol + H2O  CMP + Phosphatidate
    3.6.1.27
      R05627 di-trans,poly-cis-Undecaprenyl diphosphate + H2O  di-trans,poly-cis-Undecaprenyl phosphate + Orthophosphate
    3.6.1.28
      R00618 Thiamin triphosphate + H2O  Thiamin diphosphate + Orthophosphate
    3.6.1.29
      R00187 P1,P3-Bis(5'-adenosyl) triphosphate + H2O  ADP + AMP
    3.6.1.31
      R04035 1-(5-Phospho-D-ribosyl)-ATP + H2O  Phosphoribosyl-AMP + Diphosphate
    3.6.1.39
      R02095 dTTP + H2O  dTDP + Orthophosphate
      R00159 UTP + H2O  UDP + Orthophosphate
      R02330 dUTP + H2O  dUDP + Orthophosphate
    3.6.1.40
      R03409 Guanosine 3'-diphosphate 5'-triphosphate + H2O  Guanosine 3',5'-bis(diphosphate) + Orthophosphate
    3.6.1.41
      R00125 P1,P4-Bis(5'-adenosyl)tetraphosphate + H2O  2 ADP
    3.6.1.42
      R00328 GDP + H2O  GMP + Orthophosphate
    3.6.1.43
      R01004 Dolichyl diphosphate + H2O  Dolichyl phosphate + Orthophosphate
    3.6.1.44
      R04272 Dolichyl diphosphooligosaccharide + H2O  Oligosaccharide phosphate + Dolichyl phosphate
    3.6.1.45
      R03986 UDP-sugar + H2O  UMP + alpha-D-Aldose 1-phosphate
      R00287 UDP-glucose + H2O  UMP + D-Glucose 1-phosphate
    3.6.1.52
      R05777 Diphospho-myo-inositol polyphosphate + H2O  myo-Inositol polyphosphate + Orthophosphate
      R05779 5-PP-InsP5 + H2O  Phytic acid + Orthophosphate
    3.6.1.53
      R01054 ADP-ribose + H2O  AMP + D-Ribose 5-phosphate
      R09538 CDP-choline + H2O  CMP + Choline phosphate
    3.6.1.54
      R04549 UDP-2,3-bis(3-hydroxytetradecanoyl)glucosamine + H2O  UMP + Lipid X
    3.6.1.55
      R09832 8-Oxo-dGTP + H2O  8-Oxo-dGMP + Diphosphate
    3.6.1.56
      R09833 2-Hydroxy-dATP + H2O  2-Hydroxy-dAMP + Diphosphate
    3.6.1.57
      R09834 UDP-2,4-bis(acetamido)-2,4,6-trideoxy-beta-L-altropyranose + H2O  2,4-Bis(acetamido)-2,4,6-trideoxy-beta-L-altropyranose + UDP
    3.6.1.58
      R09877 8-Oxo-dGDP + H2O  8-Oxo-dGMP + Orthophosphate
      R12595 8-Oxo-GDP + H2O  8-Oxo-GMP + Orthophosphate
    3.6.1.59
      R04368 7-Methylguanosine 5'-triphospho-5'-oligonucleotide + H2O  7-Methylguanosine 5'-phosphate + Oligonucleotide 5'-diphosphate
    3.6.1.60
      R09881 P1,P6-Bis(5'-adenosyl)hexaphosphate + H2O  Adenosine 5'-pentaphosphate + AMP
      R09882 Bis(5'-adenosyl) pentaphosphate + H2O  Adenosine tetraphosphate + AMP
    3.6.1.61
      R00184 P1,P4-Bis(5'-adenosyl)tetraphosphate + H2O  ATP + AMP
      R09879 P1,P6-Bis(5'-adenosyl)hexaphosphate + H2O  2 ATP
      R09880 Bis(5'-adenosyl) pentaphosphate + H2O  ATP + ADP
    3.6.1.62
      R10815 m7G(5')pppR-mRNA + H2O  N7-Methylguanosine 5'-diphosphate + 5'-Phospho-[mRNA]
    3.6.1.63
      R10186 alpha-D-Ribose 1-methylphosphonate 5-triphosphate + H2O  alpha-D-Ribose 1-methylphosphonate 5-phosphate + Diphosphate
    3.6.1.64
      R00961 IDP + H2O  IMP + Orthophosphate
      R10235 dIDP + H2O  2'-Deoxyinosine 5'-phosphate + Orthophosphate
    3.6.1.65
      R00515 CTP + H2O  CMP + Diphosphate
      R01668 dCTP + H2O  dCMP + Diphosphate
    3.6.1.66
      R00720 ITP + H2O  IMP + Diphosphate
      R02720 XTP + H2O  Xanthosine 5'-phosphate + Diphosphate
      R03531 dITP + H2O  2'-Deoxyinosine 5'-phosphate + Diphosphate
      R08243 6-Mercaptopurine ribonucleoside triphosphate + H2O  6-Thioinosine-5'-monophosphate + Diphosphate
    3.6.1.67
      R04638 7,8-Dihydroneopterin 3'-triphosphate + H2O  Dihydroneopterin phosphate + Diphosphate
    3.6.1.68
      R11551 Geranyl diphosphate + H2O  Geranyl phosphate + Orthophosphate
    3.6.1.69
      R12532 8-Oxo-GTP + H2O  8-Oxo-GDP + Orthophosphate
      R12533 8-Oxo-dGTP + H2O  8-Oxo-dGDP + Orthophosphate
    3.6.1.73
      R00719 ITP + H2O  IDP + Orthophosphate
      R12589 XTP + H2O  XDP + Orthophosphate
    3.6.1.75
      R09644 1,2-Diacyl-sn-glycerol 3-diphosphate + H2O  Phosphatidate + Orthophosphate
    3.6.1.76
      R12896 Dimethylallyl diphosphate + H2O  Dimethylallyl phosphate + Orthophosphate
      R13127 Isopentenyl diphosphate + H2O  Isopentenyl phosphate + Orthophosphate
    3.6.1.77
      R10747 CoA + H2O  Pantetheine 4'-phosphate + Adenosine 3',5'-bisphosphate
    3.6.1.-
      R00056 Dinucleotide + H2O  2 Mononucleotide
      R00086 ATP + H2O  ADP + Orthophosphate
      R00515 CTP + H2O  CMP + Diphosphate
      R00615 Thiamin diphosphate + H2O  Thiamin monophosphate + Orthophosphate
      R00662 UTP + H2O  UMP + Diphosphate
      R00881 GDP-mannose + H2O  GMP + D-Mannose 1-phosphate
      R01054 ADP-ribose + H2O  AMP + D-Ribose 5-phosphate
      R01233 GDP-glucose + H2O  GMP + D-Glucose 1-phosphate
      R01855 dGTP + H2O  dGMP + Diphosphate
      R04621 7,8-Dihydroneopterin + Orthophosphate  Dihydroneopterin phosphate + H2O
      R10814 5'-Triphospho-[mRNA] + H2O  (5')ppPur-mRNA + Orthophosphate
      R10816 5'-Triphospho-[mRNA] + H2O  5'-Phospho-[mRNA] + Diphosphate
      R11323 dTTP + H2O  dTMP + Diphosphate
      R12499 Cytidine 5'-({hydroxy[(S)-2-hydroxypropyl]phosphonoyl}phosphate) + H2O  (S)-2-Hydroxypropylphosphonate + CMP
      R12559 UDP-2-acetamido-4-(D-alanylamino)-2,4,6-trideoxy-alpha-D-mannopyranose + H2O  2-Acetamido-4-(D-alanylamino)-2,4,6-trideoxy-D-mannopyranose + UDP
      R12564 UDP-2,4-diacetamido-2,4,6-trideoxy-beta-L-gulose + H2O  2,4-Diacetamido-2,4,6-trideoxy-beta-L-gulose + UDP
      R12896 Dimethylallyl diphosphate + H2O  Dimethylallyl phosphate + Orthophosphate
  3.6.2 In sulfonyl-containing anhydrides
    3.6.2.1
      R00531 Adenylyl sulfate + H2O  AMP + Sulfate
    3.6.2.2
      R00507 3'-Phosphoadenylyl sulfate + H2O  Sulfate + Adenosine 3',5'-bisphosphate
  3.6.5 Acting on GTP to facilitate cellular and subcellular movement
    3.6.5.1
      R00335 GTP + H2O  GDP + Orthophosphate
    3.6.5.2
      R00335 GTP + H2O  GDP + Orthophosphate
    3.6.5.3
      R00335 GTP + H2O  GDP + Orthophosphate
    3.6.5.4
      R00335 GTP + H2O  GDP + Orthophosphate
    3.6.5.5
      R00335 GTP + H2O  GDP + Orthophosphate
    3.6.5.6
      R00335 GTP + H2O  GDP + Orthophosphate
3.7 Acting on carbon-carbon bonds
  3.7.1 In ketonic substances
    3.7.1.1
      R00338 Oxaloacetate + H2O  Oxalate + Acetate
    3.7.1.2
      R01364 Acetoacetate + Fumarate  4-Fumarylacetoacetate + H2O
    3.7.1.3
      R00987 L-Kynurenine + H2O  Anthranilate + L-Alanine
      R02668 3-Hydroxy-L-kynurenine + H2O  3-Hydroxyanthranilate + L-Alanine
      R03936 L-Formylkynurenine + H2O  Formylanthranilate + L-Alanine
    3.7.1.4
      R02901 Phloretin + H2O  Phloretate + Phloroglucinol
      R13082 3-Hydroxyphloretin + H2O  3,4-Dihydroxyphenylpropanoate + Phloroglucinol
    3.7.1.5
      R00543 3-Acylpyruvate + H2O  Carboxylate + Pyruvate
      R01085 3-Fumarylpyruvate + H2O  Fumarate + Pyruvate
    3.7.1.6
      R00324 Acetylpyruvate + H2O  Acetate + Pyruvate
    3.7.1.7
      R03781 Nonane-4,6-dione + H2O  Pentan-2-one + Butanoic acid
    3.7.1.8
      R02606 2-Hydroxy-6-oxo-6-phenylhexa-2,4-dienoate + H2O  Benzoate + 2-Hydroxy-2,4-pentadienoate
      R05359 2-Hydroxy-6-oxo-6-(4'-chlorophenyl)-hexa-2,4-dienoate + H2O  4-Chlorobenzoate + 2-Hydroxy-2,4-pentadienoate
    3.7.1.9
      R02604 2-Hydroxy-2,4-pentadienoate + Formate  2-Hydroxymuconate semialdehyde + H2O
      R05296 2-Hydroxy-5-methyl-cis,cis-muconic semialdehyde + H2O  Formate + (4E)-2-Oxohexenoic acid
      R05362 2-Hydroxy-6-oxoocta-2,4,7-trienoate + H2O  2-Hydroxy-2,4-pentadienoate + Acrylic acid
      R05865 2-Hydroxy-5-methyl-cis,cis-muconic semialdehyde + H2O  Formate + 2-Hydroxy-cis-hex-2,4-dienoate
    3.7.1.10
      R03211 Cyclohexane-1,3-dione + H2O  5-Oxohexanoic acid
    3.7.1.11
      R05100 Adipate semialdehyde  Cyclohexane-1,2-dione + H2O
    3.7.1.12
      R07772 Cobalt-precorrin 5A + H2O  Cobalt-precorrin 5B + Acetaldehyde
    3.7.1.13
      R05365 2-Hydroxy-6-oxo-(2'-aminophenyl)-hexa-2,4-dienoate + H2O  2-Hydroxy-2,4-pentadienoate + Anthranilate
    3.7.1.14
      R02603 2-Hydroxy-2,4-pentadienoate + Succinate  2-Hydroxy-6-oxonona-2,4-diene-1,9-dioate + H2O
      R06789 2-Hydroxy-6-ketononatrienedioate + H2O  2-Hydroxy-2,4-pentadienoate + Fumarate
    3.7.1.17
      R09883 3-Hydroxy-5,9,17-trioxo-4,5:9,10-disecoandrosta-1(10),2-dien-4-oate + H2O  3-[(3aS,4S,7aS)-7a-Methyl-1,5-dioxo-octahydro-1H-inden-4-yl]propanoate + (2Z,4Z)-2-Hydroxyhexa-2,4-dienoate
    3.7.1.18
      R10051 Bornane-2,6-dione + H2O  [(1S)-4-Hydroxy-2,2,3-trimethylcyclopent-3-enyl]acetate
    3.7.1.19
      R07515 2,6-Dihydroxypseudooxynicotine + H2O  2,6-Dihydroxypyridine + 4-Methylaminobutyrate
    3.7.1.20
      R01085 3-Fumarylpyruvate + H2O  Fumarate + Pyruvate
    3.7.1.21
      R05593 2-Hydroxy-6-oxocyclohexane-1-carbonyl-CoA + H2O  3-Hydroxypimeloyl-CoA
      R05594 6-Oxocyclohex-1-ene-1-carbonyl-CoA + 2 H2O  3-Hydroxypimeloyl-CoA
      R10696 6-Oxocyclohex-1-ene-1-carbonyl-CoA + H2O  2-Hydroxy-6-oxocyclohexane-1-carbonyl-CoA
    3.7.1.22
      R08603 3D-3,5/4-Trihydroxycyclohexane-1,2-dione + H2O  5-Deoxy-D-glucuronate
    3.7.1.23
      R11257 Maleylpyruvate + H2O  Maleic acid + Pyruvate
    3.7.1.24
      R12392 2,4-Diacetylphloroglucinol + H2O  2-Acetylphloroglucinol + Acetate
    3.7.1.25
      R05138 2-Hydroxy-2,4-pentadienoate + Acetate  2-Hydroxy-6-keto-2,4-heptadienoate + H2O
    3.7.1.26
      R10691 2,4-Diketo-3-deoxy-L-fuconate + H2O  (S)-Lactate + Pyruvate
    3.7.1.28
      R12802 3-Oxoisoapionate 4-phosphate + H2O  Glycolate + 3-Phospho-D-glycerate
    3.7.1.-
      R01335 Glycolate + Pyruvate  5-Hydroxy-2,4-dioxopentanoate + H2O
      R04488 4-Carboxy-2-hydroxymuconate semialdehyde + H2O  4-Methylene-2-oxoglutarate + Formate
      R05360 2-Hydroxy-6-oxo-6-(2-hydroxyphenyl)-hexa-2,4-dienoate + H2O  Salicylate + 2-Hydroxy-2,4-pentadienoate
      R05361 2-Hydroxy-6-oxo-6-(2-hydroxyphenoxy)-hexa-2,4-dienoate + H2O  2-Hydroxymuconate + Catechol
      R05363 6-Oxo-2-hydroxy-7-(4'-chlorophenyl)-3,8,8-trichloroocta-2E,4E,7E-trienoate + H2O  2-(4'-Chlorophenyl)-3,3-dichloropropenoate + 2-Hydroxy-3-chloropenta-2,4-dienoate
      R05364 2-Hydroxy-6-oxo-7-methylocta-2,4-dienoate + H2O  2-Methylpropanoate + 2-Hydroxy-2,4-pentadienoate
      R05366 2-Hydroxy-6-oxo-octa-2,4-dienoate + H2O  2-Hydroxy-2,4-pentadienoate + Propanoate
      R06371 4-Isopropenyl-2-oxy-cyclohexanecarboxyl-CoA + H2O  3-Isopropenylpimelyl-CoA
      R07802 2-Hydroxy-6-oxo-6-(2-carboxyphenyl)-hexa-2,4-dienoate + H2O  Phthalate + 2-Hydroxy-2,4-pentadienoate
      R07831 Dihydrophloroglucinol + H2O  3-Hydroxy-5-oxohexanoate
      R09238 cis,cis-2,4-Dihydroxy-5-methyl-6-oxo-2,4-hexadienoate + H2O  (S)-Methylmalonate semialdehyde + Pyruvate
      R11771 3-Dehydro-scyllo-inosose + H2O  5-Dehydro-L-gluconate
3.8 Acting on halide bonds
  3.8.1 In carbon-halide compounds
    3.8.1.2
      R03830 (S)-2-Haloacid + H2O  (R)-2-Hydroxyacid + Halide
      R05287 Chloroacetic acid + H2O  Glycolate + Hydrochloric acid
    3.8.1.3
      R02336 Haloacetate + H2O  Glycolate + Halide
      R02857 Hydrofluoric acid + Glycolate  Fluoroacetate + H2O
      R05287 Chloroacetic acid + H2O  Glycolate + Hydrochloric acid
    3.8.1.5
      R02337 1-Haloalkane + H2O  Primary alcohol + Halide
      R03523 Bromochloromethane + H2O  Formaldehyde + Bromide + Cl- + 2 H+
      R05284 1,2-Dichloroethane + H2O  2-Chloroethanol + Hydrochloric acid
      R05367 trans-1,3-Dichloropropene + H2O  trans-3-Chloro-2-propene-1-ol + Hydrochloric acid
      R05368 cis-1,3-Dichloropropene + H2O  cis-3-Chloro-2-propene-1-ol + Hydrochloric acid
      R05369 1,3,4,6-Tetrachloro-1,4-cyclohexadiene + H2O  2,4,5-Trichloro-2,5-cyclohexadiene-1-ol + Hydrochloric acid
      R05370 2,4,5-Trichloro-2,5-cyclohexadiene-1-ol + H2O  2,5-Dichloro-2,5-cyclohexadiene-1,4-diol + Hydrochloric acid
      R07669 beta-1,2,3,4,5,6-Hexachlorocyclohexane + H2O  beta-2,3,4,5,6-Pentachlorocyclohexanol + Hydrochloric acid
      R07670 beta-2,3,4,5,6-Pentachlorocyclohexanol + H2O  beta-2,3,5,6-Tetrachloro-1,4-cyclohexanediol + Hydrochloric acid
    3.8.1.6
      R01307 4-Chlorobenzoate + H2O  4-Hydroxybenzoate + Cl- + H+
    3.8.1.7
      R04101 4-Chlorobenzoyl-CoA + H2O  4-Hydroxybenzoyl-CoA + Cl- + H+
      R08118 4-Fluorobenzoyl-CoA + H2O  4-Hydroxybenzoyl-CoA + Hydrofluoric acid
    3.8.1.8
      R05558 Atrazine + H2O  Hydroxyatrazine + Hydrochloric acid
      R05569 Deisopropyldeethylatrazine + H2O  2-Chloro-4-hydroxy-6-amino-1,3,5-triazine + Ammonia
      R06968 Melamine + H2O  Ammeline + Ammonia
    3.8.1.9
      R07308 (R)-2-Haloacid + H2O  (S)-2-Hydroxyacid + Halide
    3.8.1.10
      R03830 (S)-2-Haloacid + H2O  (R)-2-Hydroxyacid + Halide
      R07308 (R)-2-Haloacid + H2O  (S)-2-Hydroxyacid + Halide
    3.8.1.11
      R07309 (S)-2-Haloacid + H2O  (S)-2-Hydroxyacid + Halide
      R07310 (R)-2-Haloacid + H2O  (R)-2-Hydroxyacid + Halide
    3.8.1.-
      R05371 trans-3-Chloroacrylic acid + H2O  Hydrochloric acid + 3-Oxopropanoate
      R05372 cis-3-Chloroacrylic acid + H2O  Hydrochloric acid + 3-Oxopropanoate
      R05572 Deisopropylatrazine + H2O  Deisopropylhydroxyatrazine + Hydrochloric acid
      R09157 Trichloroacetate + 2 H2O  Oxalate + 3 Hydrochloric acid
  3.8.2 In phosphorus-halide compounds
    3.8.2.2
      R01533 Isoflurophate + H2O  Diisopropyl phosphate + Hydrofluoric acid
3.9 Acting on phosphorus-nitrogen bonds
  3.9.1 Acting on phosphorus-nitrogen bonds (only sub-subclass identified to date)
    3.9.1.1
      R01882 Phosphocreatine + H2O  Creatine + Orthophosphate
    3.9.1.2
      R11095 Protein N(omega)-phospho-L-arginine + H2O  Protein-L-arginine + Orthophosphate
    3.9.1.3
      R11258 Protein N(pi)-phospho-L-histidine + H2O  Protein histidine + Orthophosphate
      R11259 Protein N(tau)-phospho-L-histidine + H2O  Protein histidine + Orthophosphate
3.10 Acting on sulfur-nitrogen bonds
  3.10.1 Acting on sulfur-nitrogen bonds (only sub-subclass identified to date)
    3.10.1.1
      R01963 N-Sulfo-D-glucosamine + H2O  D-Glucosamine + Sulfate
      R07814 G13036 + H2O  G13037 + Sulfate
    3.10.1.2
      R02564 Cyclohexylsulfamate + H2O  Cyclohexylamine + Sulfate
3.11 Acting on carbon-phosphorus bonds
  3.11.1 Acting on carbon-phosphorus bonds (only sub-subclass identified to date)
    3.11.1.1
      R00747 Phosphonoacetaldehyde + H2O  Acetaldehyde + Orthophosphate
    3.11.1.2
      R00318 Phosphonoacetate + H2O  Acetate + Orthophosphate
    3.11.1.3
      R08200 3-Phosphonopyruvate + H2O  Pyruvate + Orthophosphate
3.12 Acting on sulfur-sulfur bonds
  3.12.1 Acting on sulfur-sulfur bonds (only sub-subclass identified to date)
    3.12.1.1
      R01930 Trithionate + H2O  Thiosulfate + Sulfate
    3.12.1.-
      R13400 Tetrathionate + H2O  Thiosulfate + Sulfur + Sulfate + H+
3.13 Acting on carbon-sulfur bonds
  3.13.1 Acting on carbon-sulfur bonds
    3.13.1.1
      R05775 UDP-glucose + Sulfite  UDP-6-sulfoquinovose + H2O
    3.13.1.3
      R07311 2'-Hydroxybiphenyl-2-sulfinate + H2O  2-Hydroxybiphenyl + Sulfite
    3.13.1.4
      R10974 3-Sulfinopropanoyl-CoA + H2O  Propanoyl-CoA + Sulfite
    3.13.1.5
      R10534 Carbon disulfide + H2O  Carbonyl sulfide + Hydrogen sulfide
      R10535 Carbonyl sulfide + H2O  CO2 + Hydrogen sulfide
      R10538 Carbon disulfide + 2 H2O  CO2 + 2 Hydrogen sulfide
    3.13.1.6
      R11523 [Sulfur-carrier protein]-Gly-NH-CH2-C(O)-S-L-cysteine  [Sulfur-carrier protein]-Gly-Gly-L-Cys
      R11524 [Sulfur-carrier protein]-Gly-Gly-L-Cys + H2O  L-Cysteine + Sulfur-carrier protein
    3.13.1.7
      R10535 Carbonyl sulfide + H2O  CO2 + Hydrogen sulfide
    3.13.1.9
      R12588 S-Inosyl-L-homocysteine + H2O  Inosine + L-Homocysteine
  3.13.2 Thioether and trialkylsulfonium hydrolases
    3.13.2.1
      R00192 S-Adenosyl-L-homocysteine + H2O  Adenosine + L-Homocysteine
    3.13.2.3
      R12098 (R)-S-Adenosyl-L-methionine + H2O  Adenosine + L-Methionine
    3.13.2.4
      R13365 [Protein]-L-serine + [Protein]-L-cysteine  [Protein] with lanthionine crosslink + H2O
      R13366 [Protein]-L-serine  [Protein]-dehydroalanine + H2O
      R13367 [Protein]-dehydroalanine + [Protein]-L-cysteine  [Protein] with lanthionine crosslink
      R13368 [Protein]-L-threonine + [Protein]-L-cysteine  [Protein] with 3-methyllanthionine crosslink + H2O
      R13369 [Protein]-L-threonine  [Protein]-(Z)-2-aminobutenoate + H2O
      R13370 [Protein]-(Z)-2-aminobutenoate + [Protein]-L-cysteine  [Protein] with 3-methyllanthionine crosslink
3.-
  3.-.-
    3.-.-.-
      R05669 3'-Keto-3'-deoxy-ATP  3'-Keto-3'-deoxy-AMP + Diphosphate
      R12687 C22972 + H2O  C22966 + Hexadecanoic acid
      R13398 C22970 + H2O  C22971 + Hexadecanoic acid

## 4. Lyase reactions
4.1 Carbon-carbon lyases
  4.1.1 Carboxy-lyases
    4.1.1.1
      R00636 2-Oxo acid  Aldehyde + CO2
      R00014 Pyruvate + Thiamin diphosphate  2-(alpha-Hydroxyethyl)thiamine diphosphate + CO2
      R00224 Pyruvate  Acetaldehyde + CO2
      R00755 Acetaldehyde + Thiamin diphosphate  2-(alpha-Hydroxyethyl)thiamine diphosphate
    4.1.1.2
      R00522 Oxalate  Formate + CO2
    4.1.1.4
      R01366 Acetoacetate  Acetone + CO2
    4.1.1.5
      R02948 (S)-2-Acetolactate  (R)-Acetoin + CO2
    4.1.1.6
      R02243 cis-Aconitate  Itaconate + CO2
    4.1.1.7
      R01764 alpha-Oxo-benzeneacetic acid  Benzaldehyde + CO2
      R02672 4-Hydroxyphenylglyoxylate  4-Hydroxybenzaldehyde + CO2
    4.1.1.8
      R01908 Oxalyl-CoA  Formyl-CoA + CO2
    4.1.1.9
      R00233 Malonyl-CoA  Acetyl-CoA + CO2
      R05373 Methylmalonyl-CoA  Propanoyl-CoA + CO2
    4.1.1.11
      R00489 L-Aspartate  beta-Alanine + CO2
    4.1.1.12
      R00397 L-Aspartate  L-Alanine + CO2
      R00863 3-Sulfino-L-alanine  L-Alanine + Sulfur dioxide
    4.1.1.14
      R01437 L-Valine  2-Methylpropanamine + CO2
    4.1.1.15
      R00261 L-Glutamate  4-Aminobutanoate + CO2
      R00489 L-Aspartate  beta-Alanine + CO2
      R01682 L-Cysteate  Taurine + CO2
      R02466 3-Sulfino-L-alanine  Hypotaurine + CO2
    4.1.1.16
      R04135 3-Hydroxy-L-glutamate  4-Amino-3-hydroxybutanoate + CO2
    4.1.1.17
      R00670 L-Ornithine  Putrescine + CO2
    4.1.1.18
      R00462 L-Lysine  Cadaverine + CO2
    4.1.1.19
      R00566 L-Arginine  Agmatine + CO2
    4.1.1.20
      R00451 meso-2,6-Diaminoheptanedioate  L-Lysine + CO2
    4.1.1.21
      R04209 1-(5-Phospho-D-ribosyl)-5-amino-4-imidazolecarboxylate  Aminoimidazole ribotide + CO2
    4.1.1.22
      R01167 L-Histidine  Histamine + CO2
    4.1.1.23
      R00965 Orotidine 5'-phosphate  UMP + CO2
    4.1.1.24
      R00990 Anthranilate  Aniline + CO2
      R01860 4-Aminobenzoate  Aniline + CO2
    4.1.1.25
      R00736 L-Tyrosine  Tyramine + CO2
      R02080 3,4-Dihydroxy-L-phenylalanine  Dopamine + CO2
    4.1.1.28
      R02080 3,4-Dihydroxy-L-phenylalanine  Dopamine + CO2
      R02701 5-Hydroxy-L-tryptophan  Serotonin + CO2
      R00685 L-Tryptophan  Tryptamine + CO2
      R00699 L-Phenylalanine  Phenethylamine + CO2
      R00736 L-Tyrosine  Tyramine + CO2
      R04909 5-Hydroxykynurenamine + CO2  5-Hydroxykynurenine
    4.1.1.29
      R02466 3-Sulfino-L-alanine  Hypotaurine + CO2
      R01682 L-Cysteate  Taurine + CO2
    4.1.1.30
      R02972 N-((R)-Pantothenoyl)-L-cysteine  Pantetheine + CO2
    4.1.1.31
      R00345 Orthophosphate + Oxaloacetate  H2O + Phosphoenolpyruvate + CO2
    4.1.1.32
      R00431 GTP + Oxaloacetate  GDP + Phosphoenolpyruvate + CO2
      R00726 ITP + Oxaloacetate  IDP + Phosphoenolpyruvate + CO2
    4.1.1.33
      R01121 ATP + (R)-5-Diphosphomevalonate  ADP + Orthophosphate + Isopentenyl diphosphate + CO2
    4.1.1.34
      R01905 3-Dehydro-L-gulonate  L-Xylulose + CO2
    4.1.1.35
      R01384 UDP-glucuronate  UDP-D-xylose + CO2
    4.1.1.36
      R03269 (R)-4'-Phosphopantothenoyl-L-cysteine  Pantetheine 4'-phosphate + CO2
    4.1.1.37
      R03197 Uroporphyrinogen III  Coproporphyrinogen III + 4 CO2
      R04972 Uroporphyrinogen I  Coproporphyrinogen I + 4 CO2
    4.1.1.38
      R00346 Diphosphate + Oxaloacetate  Orthophosphate + Phosphoenolpyruvate + CO2
    4.1.1.39
      R00024 D-Ribulose 1,5-bisphosphate + CO2 + H2O  2 3-Phospho-D-glycerate
      R03140 D-Ribulose 1,5-bisphosphate + Oxygen  3-Phospho-D-glycerate + 2-Phosphoglycolate
    4.1.1.40
      R01393 Hydroxypyruvate  Glycolaldehyde + CO2
    4.1.1.42
      R02398 Carnitine  2-Methylcholine + CO2
    4.1.1.43
      R01377 Phenylpyruvate  Phenylacetaldehyde + CO2
      R01974 Indolepyruvate  Indole-3-acetaldehyde + CO2
    4.1.1.44
      R03470 2-Carboxy-2,5-dihydro-5-oxofuran-2-acetate  2-Oxo-2,3-dihydrofuran-5-acetate + CO2
    4.1.1.45
      R04323 2-Amino-3-carboxymuconate semialdehyde  2-Aminomuconate semialdehyde + CO2
    4.1.1.46
      R00821 2,3-Dihydroxybenzoate  Catechol + CO2
    4.1.1.47
      R00013 2 Glyoxylate  2-Hydroxy-3-oxopropanoate + CO2
    4.1.1.48
      R03508 1-(2-Carboxyphenylamino)-1-deoxy-D-ribulose 5-phosphate  Indoleglycerol phosphate + CO2 + H2O
    4.1.1.49
      R00341 ATP + Oxaloacetate  ADP + Phosphoenolpyruvate + CO2
    4.1.1.50
      R00178 S-Adenosyl-L-methionine + H+  S-Adenosylmethioninamine + CO2
    4.1.1.51
      R03461 3-Hydroxy-2-methylpyridine-4,5-dicarboxylate  3-Hydroxy-2-methylpyridine-5-carboxylate + CO2
    4.1.1.52
      R03567 6-Methylsalicylate  3-Cresol + CO2
    4.1.1.53
      R00699 L-Phenylalanine  Phenethylamine + CO2
    4.1.1.54
      R03127 Dihydroxyfumarate  2-Hydroxy-3-oxopropanoate + CO2
    4.1.1.55
      R01635 4,5-Dihydroxyphthalate  3,4-Dihydroxybenzoate + CO2
      R05375 4-Hydroxyphthalate  3-Hydroxybenzoate + CO2
    4.1.1.56
      R03747 3-Oxododecanoic acid  2-Undecanone + CO2
    4.1.1.57
      R00656 L-Methionine  3-Methylthiopropanamine + CO2
    4.1.1.58
      R02831 Orsellinate  Orcinol + CO2
    4.1.1.59
      R03247 Gallate  1,2,3-Trihydroxybenzene + CO2
    4.1.1.60
      R03739 Stipitatonate + H2O  Stipitatate + CO2
    4.1.1.61
      R01238 4-Hydroxybenzoate  Phenol + CO2
    4.1.1.62
      R02489 2,5-Dihydroxybenzoate  Hydroquinone + CO2
    4.1.1.63
      R00822 3,4-Dihydroxybenzoate  Catechol + CO2
    4.1.1.64
      R03854 2,2-Dialkylglycine + Pyruvate  Dialkyl ketone + CO2 + L-Alanine
    4.1.1.65
      R02055 Phosphatidylserine  Phosphatidylethanolamine + CO2
    4.1.1.66
      R00973 Uracil 5-carboxylate  Uracil + CO2
    4.1.1.67
      R02636 UDP-D-galacturonate  UDP-L-arabinose + CO2
    4.1.1.68
      R04133 5-Carboxy-2-oxohept-3-enedioate  2-Oxohept-3-enedioate + CO2
      R04380 5-Carboxy-2-oxohept-3-enedioate  2-Hydroxyhepta-2,4-dienedioate + CO2
    4.1.1.69
      R01634 3,4-Dihydroxyphthalate  3,4-Dihydroxybenzoate + CO2
    4.1.1.71
      R00272 2-Oxoglutarate  Succinate semialdehyde + CO2
    4.1.1.72
      R03894 (S)-3-Methyl-2-oxopentanoic acid  2-Methylbutanal + CO2
    4.1.1.73
      R01751 (R,R)-Tartaric acid  D-Glycerate + CO2
    4.1.1.74
      R01974 Indolepyruvate  Indole-3-acetaldehyde + CO2
    4.1.1.75
      R03178 5-Guanidino-2-oxopentanoate  4-Guanidinobutanal + CO2
    4.1.1.76
      R05173 2-Aryl-2-methylmalonate  2-Arylpropionate + CO2
    4.1.1.77
      R02602 gamma-Oxalocrotonate  2-Hydroxy-2,4-pentadienoate + CO2
      R05374 2-Oxo-5-methyl-cis-muconate  2-Hydroxy-cis-hex-2,4-dienoate + CO2
    4.1.1.78
      R00218 Acetylenedicarboxylate + H2O  Pyruvate + CO2
      R04177 2-Hydroxyethylenedicarboxylate  Acetylenedicarboxylate + H2O
    4.1.1.79
      R05774 3-Sulfopyruvate  Sulfoacetaldehyde + CO2
    4.1.1.80
      R03341 3-(4-Hydroxyphenyl)pyruvate  4-Hydroxyphenylacetaldehyde + CO2
    4.1.1.81
      R06530 L-Threonine O-3-phosphate  D-1-Aminopropan-2-ol O-phosphate + CO2
    4.1.1.82
      R04053 3-Phosphonopyruvate  Phosphonoacetaldehyde + CO2
    4.1.1.83
      R07312 4-Hydroxyphenylacetate + H+  4-Cresol + CO2
    4.1.1.84
      R07313 D-Dopachrome  5,6-Dihydroxyindole + CO2
    4.1.1.85
      R07125 3-Dehydro-L-gulonate 6-phosphate + H+  L-Xylulose 5-phosphate + CO2
    4.1.1.86
      R07650 L-2,4-Diaminobutanoate  1,3-Diaminopropane + CO2
    4.1.1.87
      R09482 Malonyl-[acyl-carrier protein]  Acetyl-[acyl-carrier protein] + CO2
    4.1.1.88
      R09483 Malonate  Acetate + CO2
    4.1.1.90
      R05144 Gla protein + Vitamin K1 epoxide + H2O  Gla protein precursor + Phylloquinol + CO2 + Oxygen
      R09991 2,3-Epoxymenaquinone + Gla protein + H2O  Menaquinol + Gla protein precursor + CO2 + Oxygen
    4.1.1.91
      R09539 Salicylate  Phenol + CO2
    4.1.1.92
      R09488 Indole-3-carboxylate  Indole + CO2
    4.1.1.93
      R09794 Pyrrole-2-carboxylate  Pyrrole + CO2
      R09795 Pyrrole-2-carboxylate + H2O  Pyrrole + HCO3-
    4.1.1.94
      R09958 (2S)-Ethylmalonyl-CoA  Butanoyl-CoA + CO2
    4.1.1.95
      R08907 gamma-L-Glutamyl-[acp]  4-Aminobutyryl-[acp] + CO2
    4.1.1.96
      R09081 Carboxyspermidine  Spermidine + CO2
      R09082 Carboxynorspermidine  Norspermidine + CO2
    4.1.1.97
      R06604 5-Hydroxy-2-oxo-4-ureido-2,5-dihydro-1H-imidazole-5-carboxylate  (S)-Allantoin + CO2
    4.1.1.98
      R04985 2-Polyprenylphenol + CO2  4-Hydroxy-3-polyprenylbenzoate
      R04986 3-Octaprenyl-4-hydroxybenzoate  2-Octaprenylphenol + CO2
    4.1.1.99
      R10561 (R)-5-Phosphomevalonate + ATP  Isopentenyl phosphate + ADP + Orthophosphate + CO2
    4.1.1.100
      R10934 Prephenate  3-[(4R)-4-Hydroxycyclohexa-1,5-dien-1-yl]-2-oxopropanoate + CO2
    4.1.1.101
      R11074 (S)-Malate  (S)-Lactate + CO2
    4.1.1.102
      R02952 4-Coumarate  4-Hydroxystyrene + CO2
      R11070 trans-Cinnamate  Styrene + CO2
      R11071 Ferulate  4-Vinylguaiacol + CO2
      R03367 Caffeate  3,4-Dihydroxystyrene + CO2
    4.1.1.103
      R11353 2,6-Dihydroxybenzoate  Resorcinol + CO2
    4.1.1.104
      R11716 3-Dehydro-4-phospho-L-erythronate  Glycerone phosphate + CO2
      R11717 3-Dehydro-4-phospho-D-erythronate  Glycerone phosphate + CO2
    4.1.1.105
      R00685 L-Tryptophan  Tryptamine + CO2
      R11932 4-Hydroxy-L-tryptophan  4-Hydroxytryptamine + CO2
    4.1.1.106
      R11915 Long-chain fatty acid + hn  Long-chain alkane + CO2
    4.1.1.107
      R11916 3,4-Dihydroxy-L-phenylalanine + Oxygen + H2O  3,4-Dihydroxyphenylacetaldehyde + CO2 + Ammonia + Hydrogen peroxide
    4.1.1.108
      R11917 L-Tyrosine + Oxygen + H2O  4-Hydroxyphenylacetaldehyde + CO2 + Ammonia + Hydrogen peroxide
    4.1.1.109
      R11918 L-Phenylalanine + Oxygen + H2O  Phenylacetaldehyde + CO2 + Ammonia + Hydrogen peroxide
    4.1.1.110
      R10781 (R)-Mevalonate 3,5-bisphosphate  Isopentenyl phosphate + CO2 + Orthophosphate
    4.1.1.111
      R12000 Siroheme  12,18-Didecarboxysiroheme + 2 CO2
    4.1.1.112
      R00217 Oxaloacetate  Pyruvate + CO2
      R00995 Methyloxaloacetate  2-Oxobutanoate + CO2
    4.1.1.113
      R11749 trans-Aconitate  Itaconate + CO2
    4.1.1.114
      R12257 cis-3-Alkyl-4-alkyloxetan-2-one  cis-Alkene + CO2
    4.1.1.115
      R12303 Indole-3-acetate  Skatole + CO2
    4.1.1.116
      R12304 D-Ornithine  Putrescine + CO2
      R12305 D-Lysine  Cadaverine + CO2
    4.1.1.117
      R12309 2-[(L-Alanin-3-ylcarbamoyl)methyl]-2-hydroxybutanedioate  2-[(2-Aminoethylcarbamoyl)methyl]-2-hydroxybutanedioate + CO2
    4.1.1.118
      R12486 Isophthalyl-CoA  Benzoyl-CoA + CO2
    4.1.1.119
      R12504 Phenylacetic acid  Toluene + CO2
    4.1.1.120
      R12609 3-Oxoisoapionate  L-Erythrulose + CO2
    4.1.1.121
      R12610 3-Oxoisoapionate 4-phosphate  Erythrulose 1-phosphate + CO2
    4.1.1.122
      R01682 L-Cysteate  Taurine + CO2
    4.1.1.123
      R05603 Phenolic phosphate + CO2 + H2O  4-Hydroxybenzoate + Orthophosphate
    4.1.1.124
      R09482 Malonyl-[acyl-carrier protein]  Acetyl-[acyl-carrier protein] + CO2
    4.1.1.125
      R13225 4-Carboxy-3-alkylbut-2-enoyl-[acyl-carrier protein]  3-Alkylbut-2-enoyl-[acyl-carrier protein] + CO2
    4.1.1.126
      R12895 trans-Anhydromevalonate 5-phosphate  Isopentenyl phosphate + CO2
    4.1.1.127
      R13284 N1-[(S)-3-amino-3-carboxypropyl]agmatine  N1-(3-Aminopropyl)agmatine + CO2
    4.1.1.128
      R13350 UDP-N-acetyl-2-amino-2-deoxy-D-glucuronate  UDP-N-acetyl-alpha-D-xylosamine + CO2
    4.1.1.129
      R13351 1'-Carboxy-chondrochloren A + FAD  Chondrochloren A + CO2 + FADH2
      R13352 1'-Carboxy-chondrochloren B + FAD  Chondrochloren B + CO2 + FADH2
    4.1.1.130
      R08772 3-Methoxy-4-hydroxy-5-polyprenylbenzoate  2-Polyprenyl-6-methoxyphenol + CO2
      R06866 3-Hexaprenyl-4-hydroxy-5-methoxybenzoate  2-Hexaprenyl-6-methoxyphenol + CO2
    4.1.1.-
      R00219 Pyruvate + CO2  2-Hydroxyethylenedicarboxylate
      R00923 (S)-Methylmalonyl-CoA  Propanoyl-CoA + CO2
      R01377 Phenylpyruvate  Phenylacetaldehyde + CO2
      R02518 Homogentisate + Oxygen + NADPH  Gentisate aldehyde + CO2 + NADP+ + H+ + H2O
      R02669 3-Hydroxyanthranilate  2-Aminophenol + CO2
      R02763 2-Hydroxymuconate semialdehyde + CO2  3-Carboxy-2-hydroxymuconate semialdehyde
      R04172 3-Hydroxy-L-kynurenine  3-Hydroxykynurenamine + CO2
      R04223 gamma-Oxalocrotonate + H2O  4-Hydroxy-2-oxopentanoate + CO2
      R04515 (4R,5S)-4,5,6-Trihydroxy-2,3-dioxohexanoate + H2O  L-Xylonate + CO2
      R04732 5-Aminoimidazole + CO2  5-Amino-4-imidazole carboxylate
      R04784 (4R,5S)-4,5,6-Trihydroxy-2,3-dioxohexanoate + H2O  L-Lyxonate + CO2
      R04885 5,6-Dihydroxyindole + CO2  2-Carboxy-2,3-dihydro-5,6-dihydroxyindole
      R05087 4-Hydroxy-L-threonine  3-Aminopropane-1,2-diol + CO2
      R05376 Bis(4'-chlorophenyl)methane + CO2  Bis(4'-chlorophenyl)acetate
      R05377 2-Hydroxy-3-carboxy-6-oxo-7-methylocta-2,4-dienoate  2-Hydroxy-6-oxo-7-methylocta-2,4-dienoate + CO2
      R06614 3-Cyano-L-alanine  3-Aminopropiononitrile + CO2
      R06925 2-Hydroxyisophthalic acid  Salicylate + CO2

Name of this hierarchy: Enzymatic Reactions
KEGG BRITE hierarchy br08201
